Reaction: 1,2-Diacyl-sn-glycerol(16:1(9Z)/20:5(5Z,8Z,11Z,14Z,17Z)) + hexadecanoyl-CoA = Triacylglycerol (16:1(9Z)/20:5(5Z,8Z,11Z,14Z,17Z)/16:0) + CoA
Not balanced or not checked.

The same reaction in each source database:
- BiGG: Coenzyme A + Triacylglycerol (16:1(9Z)/20:5(5Z,8Z,11Z,14Z,17Z)/16:0) = Palmitoyl-CoA (n-C16:0CoA) + 1,2-Diacyl-sn-glycerol(16:1(9Z)/20:5(5Z,8Z,11Z,14Z,17Z))

Names: Acyl-CoA: diacylglycerol acyltransferase (16:1(9Z)/20:5(5Z,8Z,11Z,14Z,17Z)/16:0)

Source identifiers: BiGG ACOADAGAT_HDE_EPA_PALM_c
MetaNetX MNXR154279
